P2RY2: pathway-derived functional interactions
Reactome functional interaction network. Organism: Homo sapiens.

P2RY2 acts on [activation] PANX1, PDPK1, SFTPB, SFTPC.
P2RY2 acts on and is inhibited (-) by [activation, inhibition] ADGRF5.
P2RY2 is acted on by [activation] GRK2.
P2RY2 is acted on by [catalysis, shared input] CYSLTR1, CYSLTR2.
P2RY2 is acted on by [expression control] ESR1, NFKB1, STAT3.
P2RY2 is functionally linked, without direction, to [same complex, same reaction, shared input] GNA11, GNAQ.
P2RY2 is functionally linked, without direction, to [same complex, same reaction] CCL11, EDN1.
P2RY2 is functionally linked, without direction, to [same complex, shared input] CCL4, F2, FLJ00404, GNA14, GNA15, GNB1, GNG2.
P2RY2 is functionally linked, without direction, to [same complex] GNAS, GNGT1.
P2RY2 is functionally linked, without direction, to [same reaction] ADORA2A, ADORA2B, ADRA2A, ADRA2C.